One subsystem of OptFlux repository model iMH805_775, a genome-scale metabolic model of Saccharomyces cerevisiae: 18 reactions.

reaction | equation | compartment | EC | gene rule | PMID
allantoinase, reaction | Allantoin + H2O <=> Allantoate + H+ | cytoplasm | 3.5.2.5 | - | 4604238
Allantoate amidinohydrolase | Allantoate + H2O <=> (-)-Ureidoglycolate + Urea | cytoplasm | 3.5.3.4 | - | 4604238
Ureidoglycolate hydrolase | 2 H+ + H2O + (-)-Ureidoglycolate <=> CO2 + Glyoxylate + 2 Ammonium | cytoplasm | 3.5.3.19 | - | 1776360
phosphoribosylpyrophosphate synthetase | ATP + alpha-D-Ribose 5-phosphate <=> AMP + H+ + 5-Phospho-alpha-D-ribose 1-diphosphate | cytoplasm | 2.7.6.1 | - | 9108276
ATP phosphoribosyltransferase | ATP + 5-Phospho-alpha-D-ribose 1-diphosphate <=> Diphosphate + 1-(5-Phosphoribosyl)-ATP | cytoplasm | 2.4.2.17 | - | -
phosphoribosyl-ATP pyrophosphatase | H2O + 1-(5-Phosphoribosyl)-ATP <=> H+ + Diphosphate + 1-(5-Phosphoribosyl)-AMP | cytoplasm | 3.5.4.19 | - | -
phosphoribosyl-AMP cyclohydrolase | H2O + 1-(5-Phosphoribosyl)-AMP <=> 1-(5-Phosphoribosyl)-5-[(5-phosphoribosylamino)methylideneamino]imidazole-4-carboxamide | cytoplasm | 3.5.4.19 | - | 7049842
1-(5-phosphoribosyl)-5-[(5-phosphoribosylamino)methylideneamino)imidazole-4-carboxamide isomerase | 1-(5-Phosphoribosyl)-5-[(5-phosphoribosylamino)methylideneamino]imidazole-4-carboxamide <=> 5-[(5-phospho-1-deoxyribulos-1-ylamino)methylideneamino]-1-(5-phosphoribosyl)imidazole-4-carboxamide | cytoplasm | 5.3.1.16 | - | -
Imidazole-glycerol-3-phosphate synthase | L-Glutamine + 5-[(5-phospho-1-deoxyribulos-1-ylamino)methylideneamino]-1-(5-phosphoribosyl)imidazole-4-carboxamide <=> 5-Amino-1-(5-Phospho-D-ribosyl)imidazole-4-carboxamide + D-erythro-1-(Imidazol-4-yl)glycerol 3-phosphate + L-Glutamate + H+ | cytoplasm | - | - | -
imidazoleglycerol-phosphate dehydratase | D-erythro-1-(Imidazol-4-yl)glycerol 3-phosphate <=> H2O + 3-(Imidazol-4-yl)-2-oxopropyl phosphate | cytoplasm | 4.2.1.19 | - | -
histidinol-phosphate transaminase | L-Glutamate + 3-(Imidazol-4-yl)-2-oxopropyl phosphate <=> 2-Oxoglutarate + L-Histidinol phosphate | cytoplasm | 2.6.1.9 | - | -
histidinol-phosphatase | H2O + L-Histidinol phosphate <=> L-Histidinol + Phosphate | cytoplasm | 3.1.3.15 | - | -
histidinol dehydrogenase | H2O + L-Histidinol + 2 Nicotinamide adenine dinucleotide <=> 3 H+ + L-Histidine + 2 Nicotinamide adenine dinucleotide - reduced | cytoplasm | 3.5.4.19 | - | -
hnRNP arginine N-methyltransferase | S-Adenosyl-L-methionine + L-Histidine <=> N(pai)-Methyl-L-histidine + S-Adenosyl-L-homocysteine + H+ | cytoplasm | - | - | 8647869
phosphoribosylpyrophosphate synthetase | ATP + alpha-D-Ribose 5-phosphate <=> AMP + H+ + 5-Phospho-alpha-D-ribose 1-diphosphate | cytoplasm | 2.7.6.1 | - | 9108276
phosphoribosylpyrophosphate synthetase | ATP + alpha-D-Ribose 5-phosphate <=> AMP + H+ + 5-Phospho-alpha-D-ribose 1-diphosphate | cytoplasm | 2.7.6.1 | - | 9108276
phosphoribosylpyrophosphate synthetase | ATP + alpha-D-Ribose 5-phosphate <=> AMP + H+ + 5-Phospho-alpha-D-ribose 1-diphosphate | cytoplasm | 2.7.6.1 | - | 9108276
phosphoribosylpyrophosphate synthetase | ATP + alpha-D-Ribose 5-phosphate <=> AMP + H+ + 5-Phospho-alpha-D-ribose 1-diphosphate | cytoplasm | 2.7.6.1 | - | 9108276

Subsystem: Histidine Metabolism